3-oxo-(17Z,20Z,23Z,26Z,29Z)-dotriacontapentaenoyl-CoA (cpd40402) in ModelSEED biochemistry

formula C53H82N7O18P3S, charge -4; SMILES CC/C=C\C/C=C\C/C=C\C/C=C\C/C=C\CCCCCCCCCCCCCC(=O)CC(=O)SCCNC(=O)CCNC(=O)[C@H](O)C(C)(C)COP(=O)([O-])OP(=O)([O-])OC[C@H]1O[C@@H](n2cnc3c(N)ncnc32)[C@H](O)[C@@H]1OP(=O)([O-])[O-]; InChIKey HJUCRMBCCUXJJG-VDFNWWPHSA-J

Synonyms: (17Z,20Z,23Z,26Z,29Z)-3-ketodotriacontapentaenoyl-CoA(4-); (17Z,20Z,23Z,26Z,29Z)-3-ketodotriacontapentaenoyl-coenzyme A(4-); (17Z,20Z,23Z,26Z,29Z)-3-oxodotriacontapentaenoyl-coenzyme A(4-); 17cis,20cis,23cis,26cis,29cis-3-oxodotriacontapentaenoyl-CoA(4-); 17cis,20cis,23cis,26cis,29cis-3-oxodotriacontapentaenoyl-coenzyme A(4-); 3'-phosphonatoadenosine 5'-{3-[(3R)-3-hydroxy-2,2-dimethyl-4-({3-[(2-{[(17Z,20Z,23Z,26Z,29Z)-3-oxodotriaconta-17,20,23,26,29-pentaenoyl]sulfanyl}ethyl)amino]-3-oxopropyl}amino)-4-oxobutyl] diphosphate}; 3-keto-(17Z,20Z,23Z,26Z,29Z)-dotriacontapentaenoyl-CoA(4-); 3-oxo-(17Z,20Z,23Z,26Z,29Z)-dotriacontapentaenoyl-CoA(4-)

ChEBI 74254

Formed in:
- H+ + Malonyl-CoA + (15Z,18Z,21Z,24Z,27Z)-triacontapentaenoyl-CoA <=> CoA + CO2 + 3-oxo-(17Z,20Z,23Z,26Z,29Z)-dotriacontapentaenoyl-CoA (rxn50554)
Consumed in:
- NADPH + H+ + 3-oxo-(17Z,20Z,23Z,26Z,29Z)-dotriacontapentaenoyl-CoA <=> NADP + (3R)-hydroxy-(17Z,20Z,23Z,26Z,29Z)-dotriacontapentaenoyl-CoA (rxn51000)